Thermodynamics of the reactions of oligo-1,6-glucosidase (EC 3.2.1.10), NIST TECRDB

isomaltose(aq) + H2O(l) = 2 D-glucose(aq)
  Tewari Y.B.; Goldberg R.N.; J. Biol. Chem.; 264 3966 (1989). Method: calorimetry. Buffer: sodium acetate (0.1 mol dm-3).
  - ΔH 5.93 kJ/mol, T 298.15 K, pH 5.65
  - ΔH 5.67 kJ/mol, T 304.55 K, pH 5.65
  - ΔH 6.35 kJ/mol, T 310.15 K, pH 5.65
  - ΔH 5.98 kJ/mol, T 316.15 K, pH 5.65
isomaltose(aq) + H2O(l) = 2 D-glucose(aq)
  Tewari Y.B.; Goldberg R.N.; J. Biol. Chem.; 264 3966 (1989). Method: HPLC. Buffer: sodium acetate (0.1 mol dm-3).
  - K' 15.8, T 286.35 K, pH 5.65, rating A
  - K' 17.2, T 298.15 K, pH 5.65, rating A
  - K' 18, T 304.15 K, pH 5.65, rating A
  - K' 19.7, T 316.35 K, pH 5.65, rating A
  - K' 19.4, T 310.25 K, pH 5.65, rating A
  - K' 16.2, T 292.45 K, pH 5.65, rating A
palatinose(aq) + H2O(l) = D-glucose(aq) + D-fructose(aq)
  Tewari Y.B.; Goldberg R.N.; Biophys. Chem.; 40 59 (1991). Method: calorimetry. Buffer: sodium acetate (0.02 mol dm-3).
  - ΔH -4.44 kJ/mol, T 298.15 K, pH 4.44